Transcription factor: ZHX2 (zinc fingers and homeoboxes 2)
Species: Homo sapiens
Database: CollecTRI
Content: signed transcription factor to target gene interactions collected from curated and text-mined resources

Repressed targets (11):
- AFP (alpha fetoprotein): ExTRI, GEREDB, TRRUST; PMID 10673330, 18194454, 19273305, 23837980
- CCNA2 (cyclin A2): ExTRI, TRRUST; PMID 22406477
- CCNE1 (cyclin E1): ExTRI, TRRUST; PMID 22406477
- CDC25C (cell division cycle 25C): ExTRI, GEREDB; PMID 12741956
- GPC3 (glypican 3): GEREDB; PMID 17668883
- HK2 (hexokinase 2): ExTRI, NTNU curated; PMID 19273305
- HNF1A (HNF1 homeobox A): TRRUST (sign from the factor's usual mode); PMID 18194454
- NFYA (nuclear transcription factor Y subunit alpha): ExTRI (sign from the factor's usual mode); PMID 12741956
- OCLN (occludin): ExTRI (sign from the factor's usual mode); PMID 16924233
- ZHX2 (zinc fingers and homeoboxes 2): ExTRI (sign from the factor's usual mode); PMID 19273305
- ZHX3 (zinc fingers and homeoboxes 3): ExTRI (sign from the factor's usual mode); PMID 19273305
